Glycerol degradation via glycerol kinase pathway in Staphylococcus aureus (strain NCTC 8325 / PS 47)

Class: Polyol metabolism

Sub-pathway: sn-glycerol 3-phosphate from glycerol
Step 1 of 1: Glycerol kinase, gene glpK (SAOUHSC_01276), UniProt Q2FYZ5, EC 2.7.1.30
  glycerol + ATP = sn-glycerol 3-phosphate + ADP + H(+) [RHEA:21644]
  Regulation: Activated by phosphorylation and inhibited by fructose 1,6-bisphosphate (FBP).
  Function: Key enzyme in the regulation of glycerol uptake and metabolism. Catalyzes the phosphorylation of glycerol to yield sn-glycerol 3-phosphate.
  Evidence for the pathway: by sequence model

Sub-pathway: glycerone phosphate from sn-glycerol 3-phosphate (aerobic route)
Step 1 of 1: Aerobic glycerol-3-phosphate dehydrogenase, gene glpD (SAOUHSC_01278), UniProt Q2FYZ4, EC 1.1.5.3
  a quinone + sn-glycerol 3-phosphate = dihydroxyacetone phosphate + a quinol [RHEA:18977]
  Cofactors: FAD
  Location: Cytoplasm
